MNXR194589: reaction in the MetaNetX namespace

Reaction: nonanoyl-CoA + H(+) + AMP = nonanoyl-AMP + CoA
Mass and charge balanced.
Compounds:
- nonanoyl-CoA (MNXM1104669; chebi:76291), C30H48N7O17P3S, charge -4, SMILES CCCCCCCCC(=O)SCCNC(=O)CCNC(=O)[C@H](O)C(C)(C)COP(=O)([O-])OP(=O)([O-])OC[C@H]1O[C@@H](N2C=NC3=C2N=CN=C3N)[C@H](O)[C@@H]1OP(=O)([O-])[O-]
- H(+) (MNXM1; mnx:PROTON), H, charge 1, SMILES [H+]
- AMP (MNXM728294; chebi:456215), C10H12N5O7P, charge -2, SMILES NC1=NC=NC2=C1N=CN2[C@@H]1O[C@H](COP(=O)([O-])[O-])[C@@H](O)[C@H]1O
- nonanoyl-AMP (MNXM1128548; chebi:166985), C19H29N5O8P, charge -1, SMILES CCCCCCCCC(=O)OP(=O)([O-])OC[C@H]1O[C@@H](N2C=NC3=C2N=CN=C3N)[C@H](O)[C@@H]1O
- CoA (MNXM727276; chebi:57287), C21H32N7O16P3S, charge -4, SMILES CC(C)(COP(=O)([O-])OP(=O)([O-])OC[C@H]1O[C@@H](N2C=NC3=C2N=CN=C3N)[C@H](O)[C@@H]1OP(=O)([O-])[O-])[C@@H](O)C(=O)NCCC(=O)NCCS

The same reaction in each source database:
- Rhea 66268: nonanoyl-AMP + CoA = nonanoyl-CoA + AMP + H(+)
